Rps6 (MGI:MGI:98159)
Organism: Mus musculus
Type: Gene Ontology causal activity model

Annotated activities:
- Rps6 acts causally upstream of or within mitotic cell cycle [mutant phenotype: PMID 17000767]
- Rps6 acts causally upstream of or within rRNA processing [mutant phenotype: PMID 17000767]
- Rps6 acts causally upstream of or within mammalian oogenesis stage [mutant phenotype: PMID 17000767]
- Rps6 acts causally upstream of or within negative regulation of apoptotic process [mutant phenotype: PMID 17000767]
- Rps6 acts causally upstream of or within gastrulation [mutant phenotype: PMID 17000767]
- Rps6 acts causally upstream of or within erythrocyte development [mutant phenotype: PMID 17000767]
- Rps6 acts causally upstream of or within placenta development [mutant phenotype: PMID 17000767]
- Rps6 acts causally upstream of or within activation-induced cell death of T cells [mutant phenotype: PMID 16357222]
- Rps6 acts causally upstream of or within T cell proliferation involved in immune response [genetic interaction: PMID 16357222]
- Rps6 acts causally upstream of or within ribosomal small subunit biogenesis [mutant phenotype: PMID 10856218]
- Rps6 acts causally upstream of or within T cell differentiation in thymus [mutant phenotype: PMID 16357222]
- Rps6 acts causally upstream of or within mitotic cell cycle checkpoint signaling [mutant phenotype: PMID 16357222]
- Rps6 acts causally upstream of or within G1/S transition of mitotic cell cycle [mutant phenotype: PMID 10856218]
Other statements:
- Rps6 (located in cytoplasm) [direct assay: PMID 12388085]
- Rps6 (located in dendrite) [direct assay: PMID 22022532]
- Rps6 (located in perinuclear region of cytoplasm) [direct assay: PMID 16286931]
- Rps6 (located in ribosome) [direct assay: PMID 14681305]
- Rps6 (part of cytosolic small ribosomal subunit (part of testis)) [direct assay: PMID 23500592]
- Rps6 (part of ribonucleoprotein complex) [sequence orthology: PMID 18809582]